OR4S2 (Homo sapiens): relations recorded in Comparative Toxicogenomics Database

OR4S2 is affected by Arsenic [PMID 29111618]; aflatoxin B1 [PMID 27153756]; bisphenol F [PMID 31601247]; fulvestrant [PMID 31601247].